cavin1b (ZFIN:ZDB-GENE-030131-5509)
GO-CAM causal activity model. Organism: Danio rerio.

Annotated activities:
- cavin1b acts causally upstream of or within notochord development [mutant phenotype: PMID 18191225]